MNXR195557: Retinal Dehydrogenase

Reaction: NADH + 9-cis-retinoate + 2 H(+) = 9-cis-retinal + NAD(+) + H2O
Mass and charge balanced.
Compounds:
- NADH (MNXM10; chebi:57945), C21H27N7O14P2, charge -2, SMILES NC(=O)C1=CN([C@@H]2O[C@H](COP(=O)([O-])OP(=O)([O-])OC[C@H]3O[C@@H](N4C=NC5=C4N=CN=C5N)[C@H](O)[C@@H]3O)[C@@H](O)[C@H]2O)C=CC1
- 9-cis-retinoate (MNXM1364383; chebi:78630), C20H27O2, charge -1, SMILES CC1=C(/C=C/C(C)=C\C=C\C(C)=C\C(=O)[O-])C(C)(C)CCC1
- H(+) (MNXM1; mnx:PROTON), H, charge 1, SMILES [H+]
- 9-cis-retinal (MNXM1364169; chebi:78273), C20H28O, charge 0, SMILES CC1=C(/C=C/C(C)=C\C=C\C(C)=C\C=O)C(C)(C)CCC1
- NAD(+) (MNXM8; chebi:57540), C21H26N7O14P2, charge -1, SMILES NC(=O)C1=CC=C[N+]([C@@H]2O[C@H](COP(=O)([O-])OP(=O)([O-])OC[C@H]3O[C@@H](N4C=NC5=C4N=CN=C5N)[C@H](O)[C@@H]3O)[C@@H](O)[C@H]2O)=C1
- H2O (WATER; mnx:WATER), H2O, charge 0, SMILES [H]O[H]
EC numbers: 1.2.1.36 (retinal dehydrogenase)

The same reaction in each source database:
- BiGG RE1901R (Retinal Dehydrogenase): 2 H+ + Nicotinamide adenine dinucleotide - reduced + 9-cis-retinoate = H2O H2O + Nicotinamide adenine dinucleotide + Cis-9-retinal
- KEGG R08385 (retinal:NAD+ oxidoreductase): 9-cis-Retinal + NAD+ + H2O <=> 9-cis-Retinoic acid + NADH + H+
- Rhea 42084: 9-cis-retinal + NAD(+) + H2O = 9-cis-retinoate + NADH + 2 H(+)
- ModelSEED rxn11896 (retinal:NAD+ oxidoreductase; R08385): H2O + NAD + 9-cis-Retinal = NADH + 2 H+ + 9-cis-Retinoic acid
- VMH RE1901R: Water + Nicotinamide adenine dinucleotide + all-trans-retinal => 2 h + Nicotinamide adenine dinucleotide - reduced + 9-cis-retinoate
